An enzyme class
Reactions measured:
- Thiamine diphosphate + 2-Oxoglutarate <-> CO2 + 3-Carboxy-1-hydroxypropyl-ThPP
- Lipoamide + 3-Carboxy-1-hydroxypropyl-ThPP <-> Thiamine diphosphate + S-Succinyldihydrolipoamide
- Lipoamide + 2-Oxoglutarate <-> CO2 + S-Succinyldihydrolipoamide
- NAD+ + Coenzyme A + 2-Oxoadipate <-> NADH + H+ + CO2 + Glutaryl-CoA
- Lipoamide + 2-Oxoadipate <-> CO2 + S-Glutaryldihydrolipoamide
- NAD+ + Coenzyme A + 2-Oxoglutarate <-> NADH + H+ + CO2 + Succinyl-CoA
- H2O + 2-Oxoglutarate + Hexacyanoferrate(III) <-> CO2 + Succinate + Hexacyanoferrate(II)
- 2-Oxoglutarate + 2,6-Dichloroindophenol <-> CO2 + Succinate semialdehyde + Reduced 2,6-dichlorophenolindophenol
- NADP+ + Coenzyme A + 2-Oxoglutarate <-> H+ + NADPH + CO2 + Succinyl-CoA
- H2O + 2-Oxoglutarate + 2 Hexacyanoferrate(III) <-> 2 H+ + CO2 + Succinate + 2 Hexacyanoferrate(II)

EC 1.2.4.2, oxoglutarate dehydrogenase (succinyl-transferring) (SABIO-RK enzyme)
Other names: 2-oxoglutarate:[dihydrolipoyllysine-residue succinyltransferase]-lipoyllysine 2-oxidoreductase (decarboxylating, acceptor-succinylating); 2-ketoglutarate dehydrogenase; 2-oxoglutarate dehydrogenase; 2-oxoglutarate: lipoate oxidoreductase; 2-oxoglutarate:lipoamide 2-oxidoreductase (decarboxylating and acceptor-succinylating); alpha-ketoglutarate dehydrogenase; alphaketoglutaric acid dehydrogenase; alpha-ketoglutaric dehydrogenase; alpha-oxoglutarate dehydrogenase; AKGDH; OGDC; ketoglutaric dehydrogenase; oxoglutarate decarboxylase; oxoglutarate dehydrogenase; oxoglutarate dehydrogenase (lipoamide)
Class: Oxidoreductases > Acting on the aldehyde or oxo group of donors > With a disulfide as acceptor